A compound

## Properties
  Formula: C18H18O6
  Exact mass: 330.1103
  Mol weight: 330.33

## Classification
  Phytochemical compounds > Terpenoids > Triterpenoids (C30) > Others

This compound is Samaderin A.
KEGG compound C08781

## Cross-references
  CAS: 64364-76-7
  PubChem: 10974
  KNApSAcK: C00003729
  NIKKAJI: J2.258.091D
